Curated chemical-gene interactions, Comparative Toxicogenomics Database
Organism: Mus musculus

The compound results in increased expression of protein:
- Abca1, Apoe (PMID 20060385)
- Aqp4 (PMID 20437101)
- Gast (PMID 12189558)
- Hmox1 (PMID 19764090)
- Tgfb1 (PMID 36243147)

The compound results in decreased expression of mRNA:
- Ifng, Il1b, Il6, Tnf (PMID 16932910)
- Shh (PMID 20437101)

The compound results in increased expression of mRNA:
- Aqp4 (PMID 20437101)

The compound results in decreased degradation of protein:
- Cyp2e1 (PMID 36243147)

The compound results in increased activity of promoter:
- Hmox1 (PMID 19764090)

Interactions in context:
- the compound results in increased expression of and results in increased activity of CYP2E1 protein (PMID 36243147)
- 2-(4-morpholinyl)-8-phenyl-4H-1-benzopyran-4-one inhibits the reaction [the compound results in increased activity of HMOX1 promoter] (PMID 19764090)

Effects on cell and tissue processes:
- 2-(2-amino-3-methoxyphenyl)-4H-1-benzopyran-4-one inhibits the reaction [the compound results in decreased cell population proliferation], in Gastric Mucosa, Cell Line (PMID 14974970)
- the compound results in decreased cell population proliferation, in Gastric Mucosa, Cell Line (PMID 14974970)
- [the compound affects excretion] which results in increased abundance of Indican, in Urine (PMID 36243147)
- [the compound affects indole metabolic process] which results in increased abundance of Indican, in Plasma (PMID 36243147)
- [the compound affects indole metabolic process] which results in increased abundance of Indican, in Hepatocytes (PMID 36243147)
- the compound results in increased positive regulation of cell death, in Microglia, Cell Line (PMID 23942037)
- the compound results in decreased positive regulation of melanin biosynthetic process, in Melanocytes, Cell Line, Tumor (PMID 25337692)

Compound: Lansoprazole (MeSH D064747)
